PLPP1 (Homo sapiens): relations recorded in Recon X
Pathway Commons derived these pairs by rule from the database's reactions. Any PMIDs belong to those reactions, and may not test the pair.

PLPP1 catalyses a step that follows the step catalysed by AGPAT1; AGPAT2; AGPAT4; AGPAT5; FLAD1 [PMID 14977409, 16643857, 17049878, 17466261]; GPAT4; PLD2 [PMID 1384468, 3135804, 8498538, 9395408, 9582313, 11182251 and 5 more].
PLPP1 catalyses a step that precedes the step catalysed by CEPT1 [PMID 10191259]; CHPT1; DEGS1 [PMID 9188692, 14977409, 17466261]; DGAT1 [PMID 11481335]; DGAT2 [PMID 11481335]; ENPP1 [PMID 1315502, 14977409, 17466261]; LPL [PMID 1969408]; PRODH2 [PMID 10192398, 14977409, 17466261]; SELENOI [PMID 17132865].
PLPP1 controls consumption of 1-Lyso-2-arachidonoyl-phosphatidate [PMID 11641243]; 2-arachidonoylglycerol [PMID 11641243]; phosphatidate(2-).
PLPP1 controls production of 1-Lyso-2-arachidonoyl-phosphatidate [PMID 11641243]; 2-arachidonoylglycerol [PMID 11641243]; diglyceride.
PLPP1 controls transport of the chemical FAD [PMID 14977409, 17466261].